Type: peptide

Targets:
1. δ receptor [OPRD1] (antagonist; pKi 6.4; human; PMID 9686407)
2. μ receptor [OPRM1] (antagonist, selective; pKi 8.6; human; PMID 9686407, 6313901)

Ligand: CTAP